MNXR143431: UDP-glucose antiporter, chloroplast

Reaction: UDP (MNXM1102128) [side 1] + UDP-alpha-D-glucose (MNXM1364019) [side 2] = UDP (MNXM1102128) [side 2] + UDP-alpha-D-glucose (MNXM1364019) [side 1]
Mass and charge balanced. Transport between compartments.
Compounds:
- UDP (MNXM1102128; chebi:58223), C9H11N2O12P2, charge -3, SMILES O=C1C=CN([C@@H]2O[C@H](COP(=O)([O-])OP(=O)([O-])[O-])[C@@H](O)[C@H]2O)C(=O)N1
- UDP-alpha-D-glucose (MNXM1364019; chebi:58885), C15H22N2O17P2, charge -2, SMILES O=C1C=CN([C@@H]2O[C@H](COP(=O)([O-])OP(=O)([O-])O[C@H]3O[C@H](CO)[C@@H](O)[C@H](O)[C@H]3O)[C@@H](O)[C@H]2O)C(=O)N1

The same reaction in each source database:
- BiGG UDPGth (UDP-glucose antiporter, chloroplast): UDP C9H11N2O12P2 [cytosol] + UDPglucose [chloroplast] = UDPglucose [cytosol] + UDP C9H11N2O12P2 [chloroplast]
- ModelSEED rxn34415 (UDP-glucose antiporter, chloroplast; R_UDPGth; UDP-glucose antiporter): UDP [outside] + UDP-glucose [inside] = UDP [inside] + UDP-glucose [outside]
